A drug

Properties
  Formula: C6464H10018N1700O2005S42
  Exact mass: 144882.2478
  Mol weight: 144971.70
  Type: Peptide Monoclonal antibody
  Sequence: (Heavy chain) XVQLQESGPG LVKPSQTLSL TCTVSGGSIS TSGMGVGWIR QHPGKGLEWI GHIWWDDDKR YNPALKSRVT ISVDTSKNQF SLKLSSVTAA DTAVYYCARM ELWSYYFDYW GQGTLVTVSS ASTKGPSVFP LAPSSKSTSG GTAALGCLVK DYFPEPVTVS WNSGALTSGV HTFPAVLQSS GLYSLSSVVT VPSSSLGTQT YICNVNHKPS NTKVDKKVEP KSCDKTHTCP PCPAPELLGG PSVFLFPPKP KDTLMISRTP EVTCVVVDVS HEDPEVKFNW YVDGVEVHNA KTKPREEQYN STYRVVSVLT VLHQDWLNGK EYKCKVSNKA LPAPIEKTIS KAKGQPREPQ VYTLPPSRDE LTKNQVSLTC LVKGFYPSDI AVEWESNGQP ENNYKTTPPV LDSDGSFFLY SKLTVDKSRW QQGNVFSCSV MHEALHNHYT QKSLSLSPG (Light chain) EIVLTQSPAT LSLSPGERAT LSCSASSSVS YMHWYQQKPG QAPRLLIYDT SKLASGIPAR FSGSGSGTDF TLTISSLEPE DVAVYYCFQG SVYPFTFGQG TKLEIKRTVA APSVFIFPPS DEQLKSGTAS VVCLLNNFYP REAKVQWKVD NALQSGNSQE SVTEQDSKDS TYSLSSTLTL SKADYEKHKV YACEVTHQGL SSPVTKSFNR GEC (Disulfide bridge: H22-H97, H147-H203, H223-L213, H229-H'229, H232-H'232 H264-H324, H370-H428, H'22-H'97, H'147-H'203, H'223-L'213, H7264-H'324, H'370-H'428, L23-L87, L133-L193, L'23-L'87, L'133-L'193)

Efficacy
  Antineoplastic

Targets
  CD19

Pathways of the targets
  Hematopoietic cell lineage (hsa04640)
  B cell receptor signaling pathway (hsa04662)

The drug described above: Denintuzumab (USAN/INN)
KEGG drug D11231

Classification
  Target-based classification of drugs > Cell surface molecules and ligands > Other cell surface molecules > CD molecules > CD19

Comment
  Treatment of B-cell malignancies

Cross-references
  CAS: 1630074-14-4
  PubChem: 384585209
